RHEA:43436: coproporphyrinogen III oxidase (coproporphyrin-forming)

Enzyme classification: EC 1.3.3.15, coproporphyrinogen III oxidase (coproporphyrin-forming)
Equation: coproporphyrinogen III + 3 O2 = coproporphyrin III + 3 H2O2
Left side:
- coproporphyrinogen III [coproporphyrinogen III(4−)]: CHEBI:57309; formula C36H40N4O8, charge -4; SMILES Cc1c2[nH]c(c1CCC(=O)[O-])Cc1[nH]c(c(CCC(=O)[O-])c1C)Cc1[nH]c(c(CCC(=O)[O-])c1C)Cc1[nH]c(c(C)c1CCC(=O)[O-])C2
- 3 x O2 [dioxygen]: CHEBI:15379; formula O2, charge 0; SMILES O=O
Right side:
- coproporphyrin III [coproporphyrin III(4−)]: CHEBI:131725; formula C36H34N4O8, charge -4; SMILES CC1=C(CCC(=O)[O-])c2cc3[nH]c(cc4nc(cc5[nH]c(cc1n2)c(CCC(=O)[O-])c5C)C(C)=C4CCC(=O)[O-])c(CCC(=O)[O-])c3C
- 3 x H2O2 [hydrogen peroxide]: CHEBI:16240; formula H2O2, charge 0; SMILES OO
Reaction SMILES (left to right): CC1=C2CC3=C(C)C(CCC(=O)[O-])=C(CC4=C(CCC(=O)[O-])C(C)=C(CC5=C(CCC(=O)[O-])C(C)=C(CC(=C1CCC(=O)[O-])N2)N5)N4)N3.O=O.O=O.O=O>>CC1=C2/C=C3\N=C(/C=C4\N/C(=C\C5=N/C(=C\C(=C1CCC(=O)[O-])N2)C(C)=C5CCC(=O)[O-])C(C)=C4CCC(=O)[O-])C(CCC(=O)[O-])=C3C.[H]OO[H].[H]OO[H].[H]OO[H]
Status: approved, chemically balanced.
Cross-references: MetaCyc RXN-17517; KEGG R04178

Enzymes curated in Swiss-Prot (7 proteins, 7 organisms):
- Bacillus subtilis (strain 168): cgoX, Coproporphyrinogen III oxidase (P32397; physiological direction left-to-right; experimental; PMID:7928957, PMID:8288631, PMID:9217019, PMID:9784236)
- Staphylococcus aureus (strain NCTC 8325 / PS 47): cgoX, Coproporphyrinogen III oxidase (Q2FXA5; physiological direction left-to-right; experimental; PMID:25908396, PMID:27597779)
- Mycobacterium bovis (strain ATCC BAA-935 / AF2122/97): cgoX, Coproporphyrinogen III oxidase (P0A5A8; physiological direction left-to-right; by similarity)
- Mycobacterium leprae (strain TN): cgoX, Coproporphyrinogen III oxidase (Q50008; physiological direction left-to-right; by similarity)
- Mycobacterium tuberculosis (strain ATCC 25618 / H37Rv): cgoX, Coproporphyrinogen III oxidase (P9WMP1; physiological direction left-to-right; by similarity)
- Mycobacterium tuberculosis (strain CDC 1551 / Oshkosh): cgoX, Coproporphyrinogen III oxidase (P9WMP0; physiological direction left-to-right; by similarity)
- Propionibacterium freudenreichii subsp. freudenreichii: cgoX, Coproporphyrinogen III oxidase (O32434; physiological direction left-to-right; by similarity)

Literature: PMID:9784236, PMID:25646457, PMID:19944166, PMID:7928957
